iMM1415: Keratan sulfate degradation
Organism: Mus musculus
75 reactions and 11 genes.

reaction | equation | compartment | EC | gene rule | PMID
FUCASE2e: Alpha-fucosidase, extracellular | H2O + Keratan sulfate I => L-Fucose + Keratan sulfate I, degradation product 1 | extracellular space | - | Fuca2 | -
FUCASE2ly: Alpha-fucosidase, lysosomal | H2O + Keratan sulfate I => L-Fucose + Keratan sulfate I, degradation product 1 | lysosome | - | Fuca1 | -
GASNASE3ly: Glycosylasparaginase, lysosomal | H2O + Keratan sulfate I, degradation product 1 => Asn X Ser FSLASH Thr l + Keratan sulfate I, degradation product 2 | lysosome | - | Aga | -
ENGASE3ly: Endo-beta-N-acetylglucosaminidase, lysosomal | H2O + Keratan sulfate I, degradation product 2 => N-Acetyl-D-glucosamine + Keratan sulfate I, degradation product 3 | lysosome | - | - | -
SIAASE2ly: Sialidase, lysosomal | H2O + Keratan sulfate I, degradation product 3 => N-Acetylneuraminate + Keratan sulfate I, degradation product 4 | lysosome | - | Ctsa and Glb1 and Galns and Neu1 | -
S6TASE10ly: Galactose-6-sulfate sulfatase, lysosomal | H2O + Keratan sulfate I, degradation product 4 <=> H+ + Keratan sulfate I, degradation product 5 + Sulfate | lysosome | - | Ctsa and Glb1 and Galns and Neu1 | -
GALASE3ly: Beta-galactosidase, lysosomal | 2 H2O + Keratan sulfate I, degradation product 5 => 2 D-Galactose + Keratan sulfate I, degradation product 6 | lysosome | - | (Ctsa and Glb1 and Galns and Neu1) or (Ctsa and Glb1) | -
NACHEXA9ly: Beta-N-acetylhexosaminidase A, lysosomal | 3 H2O + Keratan sulfate I, degradation product 6 => 2 N-Acetyl-D-glucosamine + H+ + Keratan sulfate I, degradation product 8 + Sulfate | lysosome | - | Hexa or (Hexa and Hexb) | -
GALASE4ly: Beta-galactosidase, lysosomal | H2O + Keratan sulfate I, degradation product 8 => D-Galactose + Keratan sulfate I, degradation product 9 | lysosome | - | (Ctsa and Glb1 and Galns and Neu1) or (Ctsa and Glb1) | -
NACHEXA10ly: Beta-N-acetylhexosaminidase A, lysosomal | 2 H2O + Keratan sulfate I, degradation product 9 => N-Acetyl-D-glucosamine + H+ + Keratan sulfate I, degradation product 11 + Sulfate | lysosome | - | Hexa or (Hexa and Hexb) | -
GALASE5ly: Beta-galactosidase, lysosomal | H2O + Keratan sulfate I, degradation product 11 => D-Galactose + Keratan sulfate I, degradation product 12 | lysosome | - | (Ctsa and Glb1 and Galns and Neu1) or (Ctsa and Glb1) | -
NACHEXA11ly: Beta-N-acetylhexosaminidase A, lysosomal | 2 H2O + Keratan sulfate I, degradation product 12 => N-Acetyl-D-glucosamine + H+ + Keratan sulfate I, degradation product 14 + Sulfate | lysosome | - | Hexa or (Hexa and Hexb) | -
GALASE6ly: Beta-galactosidase, lysosomal | H2O + Keratan sulfate I, degradation product 14 => D-Galactose + Keratan sulfate I, degradation product 15 | lysosome | - | (Ctsa and Glb1 and Galns and Neu1) or (Ctsa and Glb1) | -
NACHEXA12ly: Beta-N-acetylhexosaminidase A, lysosomal | 2 H2O + Keratan sulfate I, degradation product 15 => N-Acetyl-D-glucosamine + H+ + Keratan sulfate I, degradation product 17 + Sulfate | lysosome | - | Hexa or (Hexa and Hexb) | -
GALASE7ly: Beta-galactosidase, lysosomal | H2O + Keratan sulfate I, degradation product 17 => D-Galactose + Keratan sulfate I, degradation product 18 | lysosome | - | (Ctsa and Glb1 and Galns and Neu1) or (Ctsa and Glb1) | -
NACHEXA13ly: Beta-N-acetylhexosaminidase A, lysosomal | 2 H2O + Keratan sulfate I, degradation product 18 => N-Acetyl-D-glucosamine + H+ + Keratan sulfate I, degradation product 20 + Sulfate | lysosome | - | Hexa or (Hexa and Hexb) | -
GALASE8ly: Beta-galactosidase, lysosomal | H2O + Keratan sulfate I, degradation product 20 => D-Galactose + Keratan sulfate I, degradation product 21 | lysosome | - | (Ctsa and Glb1 and Galns and Neu1) or (Ctsa and Glb1) | -
NACHEXA14ly: Beta-N-acetylhexosaminidase A, lysosomal | 2 H2O + Keratan sulfate I, degradation product 21 => N-Acetyl-D-glucosamine + H+ + Keratan sulfate I, degradation product 23 + Sulfate | lysosome | - | Hexa or (Hexa and Hexb) | -
GALASE9ly: Beta-galactosidase, lysosomal | H2O + Keratan sulfate I, degradation product 23 => D-Galactose + Keratan sulfate I, degradation product 24 | lysosome | - | (Ctsa and Glb1 and Galns and Neu1) or (Ctsa and Glb1) | -
NACHEXA15ly: Beta-N-acetylhexosaminidase A, lysosomal | 2 H2O + Keratan sulfate I, degradation product 24 => N-Acetyl-D-glucosamine + H+ + Keratan sulfate I, degradation product 26 + Sulfate | lysosome | - | Hexa or (Hexa and Hexb) | -
GALASE10ly: Beta-galactosidase, lysosomal | H2O + Keratan sulfate I, degradation product 26 => D-Galactose + Keratan sulfate I, degradation product 27 | lysosome | - | (Ctsa and Glb1 and Galns and Neu1) or (Ctsa and Glb1) | -
NACHEXA16ly: Beta-N-acetylhexosaminidase A, lysosomal | 2 H2O + Keratan sulfate I, degradation product 27 => N-Acetyl-D-glucosamine + H+ + Keratan sulfate I, degradation product 29 + Sulfate | lysosome | - | Hexa or (Hexa and Hexb) | -
GALASE11ly: Beta-galactosidase, lysosomal | H2O + Keratan sulfate I, degradation product 29 => D-Galactose + Keratan sulfate I, degradation product 30 | lysosome | - | (Ctsa and Glb1 and Galns and Neu1) or (Ctsa and Glb1) | -
NACHEXA17ly: Beta-N-acetylhexosaminidase A, lysosomal | 2 H2O + Keratan sulfate I, degradation product 30 => N-Acetyl-D-glucosamine + H+ + Keratan sulfate I, degradation product 32 + Sulfate | lysosome | - | Hexa or (Hexa and Hexb) | -
GALASE12ly: Beta-galactosidase, lysosomal | H2O + Keratan sulfate I, degradation product 32 => D-Galactose + Keratan sulfate I, degradation product 33 | lysosome | - | (Ctsa and Glb1 and Galns and Neu1) or (Ctsa and Glb1) | -
NACHEXA18ly: Beta-N-acetylhexosaminidase A, lysosomal | 2 H2O + Keratan sulfate I, degradation product 33 => N-Acetyl-D-glucosamine + H+ + Keratan sulfate I, degradation product 35 + Sulfate | lysosome | - | Hexa or (Hexa and Hexb) | -
GALASE13ly: Beta-galactosidase, lysosomal | H2O + Keratan sulfate I, degradation product 35 => D-Galactose + Keratan sulfate I, degradation product 36 | lysosome | - | (Ctsa and Glb1 and Galns and Neu1) or (Ctsa and Glb1) | -
NACHEXA19ly: Beta-N-acetylhexosaminidase A, lysosomal | 2 H2O + Keratan sulfate I, degradation product 36 => N-Acetyl-D-glucosamine + H+ + Keratan sulfate I, degradation product 38 + Sulfate | lysosome | - | Hexa or (Hexa and Hexb) | -
GALASE14ly: Beta-galactosidase, lysosomal | H2O + Keratan sulfate I, degradation product 38 => D-Galactose + Keratan sulfate I, degradation product 39 | lysosome | - | (Ctsa and Glb1 and Galns and Neu1) or (Ctsa and Glb1) | -
NACHEX21ly: Beta-N-acetylhexosaminidase, lysosomal | H2O + Keratan sulfate I, degradation product 39 => N-Acetyl-D-glucosamine + Keratan sulfate I, degradation product 40 | lysosome | - | Hexb or Hexa or (Hexa and Hexb) | -
GALASE15ly: Beta-galactosidase, lysosomal | H2O + Keratan sulfate I, degradation product 40 => D-Galactose + Keratan sulfate I, degradation product 41 | lysosome | - | (Ctsa and Glb1 and Galns and Neu1) or (Ctsa and Glb1) | -
NACHEX22ly: Beta-N-acetylhexosaminidase, lysosomal | H2O + Keratan sulfate I, degradation product 41 => N-Acetyl-D-glucosamine + (alpha-D-mannosyl)2-beta-D-mannosyl-N-acetylglucosamine | lysosome | - | Hexb or (Hexa and Hexb) or Hexa | -
S6TASE11ly: N-acetylglucosamine-6-sulfatase, lysosomal | H2O + Keratan sulfate I, degradation product 6 <=> H+ + Keratan sulfate I, degradation product 7 + Sulfate | lysosome | - | Gns | -
NACHEX10ly: Beta-N-acetylhexosaminidase, lysosomal | 2 H2O + Keratan sulfate I, degradation product 7 => 2 N-Acetyl-D-glucosamine + Keratan sulfate I, degradation product 8 | lysosome | - | Hexb or Hexa or (Hexa and Hexb) | -
S6TASE12ly: N-acetylglucosamine-6-sulfatase, lysosomal | H2O + Keratan sulfate I, degradation product 9 <=> H+ + Keratan sulfate I, degradation product 10 + Sulfate | lysosome | - | Gns | -
NACHEX11ly: Beta-N-acetylhexosaminidase, lysosomal | H2O + Keratan sulfate I, degradation product 10 => N-Acetyl-D-glucosamine + Keratan sulfate I, degradation product 11 | lysosome | - | Hexa or (Hexa and Hexb) or Hexb | -
S6TASE13ly: N-acetylglucosamine-6-sulfatase, lysosomal | H2O + Keratan sulfate I, degradation product 12 <=> H+ + Keratan sulfate I, degradation product 13 + Sulfate | lysosome | - | Gns | -
NACHEX12ly: Beta-N-acetylhexosaminidase, lysosomal | H2O + Keratan sulfate I, degradation product 13 => N-Acetyl-D-glucosamine + Keratan sulfate I, degradation product 14 | lysosome | - | Hexb or Hexa or (Hexa and Hexb) | -
S6TASE14ly: N-acetylglucosamine-6-sulfatase, lysosomal | H2O + Keratan sulfate I, degradation product 15 <=> H+ + Keratan sulfate I, degradation product 16 + Sulfate | lysosome | - | Gns | -
NACHEX13ly: Beta-N-acetylhexosaminidase, lysosomal | H2O + Keratan sulfate I, degradation product 16 => N-Acetyl-D-glucosamine + Keratan sulfate I, degradation product 17 | lysosome | - | Hexb or Hexa or (Hexa and Hexb) | -
S6TASE15ly: N-acetylglucosamine-6-sulfatase, lysosomal | H2O + Keratan sulfate I, degradation product 18 <=> H+ + Keratan sulfate I, degradation product 19 + Sulfate | lysosome | - | Gns | -
NACHEX14ly: Beta-N-acetylhexosaminidase, lysosomal | H2O + Keratan sulfate I, degradation product 19 => N-Acetyl-D-glucosamine + Keratan sulfate I, degradation product 20 | lysosome | - | (Hexa and Hexb) or Hexb or Hexa | -
S6TASE16ly: N-acetylglucosamine-6-sulfatase, lysosomal | H2O + Keratan sulfate I, degradation product 21 <=> H+ + Keratan sulfate I, degradation product 22 + Sulfate | lysosome | - | Gns | -
NACHEX15ly: Beta-N-acetylhexosaminidase, lysosomal | H2O + Keratan sulfate I, degradation product 22 => N-Acetyl-D-glucosamine + Keratan sulfate I, degradation product 23 | lysosome | - | (Hexa and Hexb) or Hexb or Hexa | -
S6TASE17ly: N-acetylglucosamine-6-sulfatase, lysosomal | H2O + Keratan sulfate I, degradation product 24 <=> H+ + Keratan sulfate I, degradation product 25 + Sulfate | lysosome | - | Gns | -
NACHEX16ly: Beta-N-acetylhexosaminidase, lysosomal | H2O + Keratan sulfate I, degradation product 25 => N-Acetyl-D-glucosamine + Keratan sulfate I, degradation product 26 | lysosome | - | (Hexa and Hexb) or Hexb or Hexa | -
S6TASE18ly: N-acetylglucosamine-6-sulfatase, lysosomal | H2O + Keratan sulfate I, degradation product 27 <=> H+ + Keratan sulfate I, degradation product 28 + Sulfate | lysosome | - | Gns | -
NACHEX17ly: Beta-N-acetylhexosaminidase, lysosomal | H2O + Keratan sulfate I, degradation product 28 => N-Acetyl-D-glucosamine + Keratan sulfate I, degradation product 29 | lysosome | - | Hexb or Hexa or (Hexa and Hexb) | -
S6TASE19ly: N-acetylglucosamine-6-sulfatase, lysosomal | H2O + Keratan sulfate I, degradation product 30 <=> H+ + Keratan sulfate I, degradation product 31 + Sulfate | lysosome | - | Gns | -
NACHEX18ly: Beta-N-acetylhexosaminidase, lysosomal | H2O + Keratan sulfate I, degradation product 31 => N-Acetyl-D-glucosamine + Keratan sulfate I, degradation product 32 | lysosome | - | Hexa or (Hexa and Hexb) or Hexb | -
S6TASE20ly: N-acetylglucosamine-6-sulfatase, lysosomal | H2O + Keratan sulfate I, degradation product 33 <=> H+ + Keratan sulfate I, degradation product 34 + Sulfate | lysosome | - | Gns | -
NACHEX19ly: Beta-N-acetylhexosaminidase, lysosomal | H2O + Keratan sulfate I, degradation product 34 => N-Acetyl-D-glucosamine + Keratan sulfate I, degradation product 35 | lysosome | - | Hexb or (Hexa and Hexb) or Hexa | -
S6TASE21ly: N-acetylglucosamine-6-sulfatase, lysosomal | H2O + Keratan sulfate I, degradation product 36 <=> H+ + Keratan sulfate I, degradation product 37 + Sulfate | lysosome | - | Gns | -
NACHEX20ly: Beta-N-acetylhexosaminidase, lysosomal | H2O + Keratan sulfate I, degradation product 37 => N-Acetyl-D-glucosamine + Keratan sulfate I, degradation product 38 | lysosome | - | (Hexa and Hexb) or Hexb or Hexa | -
S6TASE22ly: Galactose-6-sulfate sulfatase, lysosomal | H2O + Keratan sulfate II (core 2-linked), degradation product 1 <=> H+ + Keratan sulfate II (core 2-linked), degradation product 2 + Sulfate | lysosome | - | Ctsa and Glb1 and Galns and Neu1 | -
GALASE16ly: Beta-galactosidase, lysosomal | 2 H2O + Keratan sulfate II (core 2-linked), degradation product 2 => 2 D-Galactose + Keratan sulfate II (core 2-linked), degradation product 3 | lysosome | - | (Ctsa and Glb1 and Galns and Neu1) or (Ctsa and Glb1) | -
NACHEXA20ly: Beta-N-acetylhexosaminidase A, lysosomal | 2 H2O + Keratan sulfate II (core 2-linked), degradation product 3 => N-Acetyl-D-glucosamine + H+ + Keratan sulfate II (core 2-linked), degradation product 5 + Sulfate | lysosome | - | Hexa or (Hexa and Hexb) | -
GALASE17ly: Beta-galactosidase, lysosomal | H2O + Keratan sulfate II (core 2-linked), degradation product 5 => D-Galactose + Keratan sulfate II (core 2-linked), degradation product 6 | lysosome | - | (Ctsa and Glb1 and Galns and Neu1) or (Ctsa and Glb1) | -
NACHEXA21ly: Beta-N-acetylhexosaminidase A, lysosomal | 2 H2O + Keratan sulfate II (core 2-linked), degradation product 6 => N-Acetyl-D-glucosamine + H+ + Keratan sulfate II (core 2-linked), degradation product 8 + Sulfate | lysosome | - | Hexa or (Hexa and Hexb) | -
GALASE18ly: Beta-galactosidase, lysosomal | H2O + Keratan sulfate II (core 2-linked), degradation product 8 => D-Galactose + Keratan sulfate II (core 2-linked), degradation product 9 | lysosome | - | (Ctsa and Glb1 and Galns and Neu1) or (Ctsa and Glb1) | -
NACHEX25ly: Beta-N-acetylhexosaminidase, lysosomal | H2O + Keratan sulfate II (core 2-linked), degradation product 9 => N-Acetyl-D-glucosamine + F1alpha | lysosome | - | (Hexa and Hexb) or Hexa or Hexb | -
GALASE19ly: Beta-galactosidase, lysosomal | F1alpha + H2O => Core6 g + D-Galactose | lysosome | - | (Ctsa and Glb1 and Galns and Neu1) or (Ctsa and Glb1) | -
NAGLCAly: N-acetylglucosaminidase, lysosomal | Core6 g + H2O => Tn antigen g + N-Acetyl-D-glucosamine | lysosome | - | - | -
NAGA2ly: N-acetylgalactosaminidase, alpha- | Tn antigen g + H+ + UDP C9H11N2O12P2 => Ser FSLASH Thr g + UDP-N-acetyl-D-galactosamine | lysosome | - | Naga | -
S6TASE23ly: N-acetylglucosamine-6-sulfatase, lysosomal | H2O + Keratan sulfate II (core 2-linked), degradation product 3 <=> H+ + Keratan sulfate II (core 2-linked), degradation product 4 + Sulfate | lysosome | - | Gns | -
NACHEX23ly: Beta-N-acetylhexosaminidase, lysosomal | H2O + Keratan sulfate II (core 2-linked), degradation product 4 => N-Acetyl-D-glucosamine + Keratan sulfate II (core 2-linked), degradation product 5 | lysosome | - | (Hexa and Hexb) or Hexa or Hexb | -
S6TASE24ly: N-acetylglucosamine-6-sulfatase, lysosomal | H2O + Keratan sulfate II (core 2-linked), degradation product 6 <=> H+ + Keratan sulfate II (core 2-linked), degradation product 7 + Sulfate | lysosome | - | Gns | -
NACHEX24ly: Beta-N-acetylhexosaminidase, lysosomal | H2O + Keratan sulfate II (core 2-linked), degradation product 7 => N-Acetyl-D-glucosamine + Keratan sulfate II (core 2-linked), degradation product 8 | lysosome | - | Hexb or Hexa or (Hexa and Hexb) | -
S6TASE25ly: Galactose-6-sulfate sulfatase, lysosomal | H2O + Keratan sulfate II (core 4-linked), degradation product 1 <=> H+ + Keratan sulfate II (core 4-linked), degradation product 2 + Sulfate | lysosome | - | Ctsa and Glb1 and Galns and Neu1 | -
GALASE20ly: Beta-galactosidase, lysosomal | 2 H2O + Keratan sulfate II (core 4-linked), degradation product 2 => 2 D-Galactose + Keratan sulfate II (core 4-linked), degradation product 3 | lysosome | - | (Ctsa and Glb1 and Galns and Neu1) or (Ctsa and Glb1) | -
NACHEXA22ly: Beta-N-acetylhexosaminidase A, lysosomal | 3 H2O + Keratan sulfate II (core 4-linked), degradation product 3 => 2 N-Acetyl-D-glucosamine + H+ + Keratan sulfate II (core 2-linked), degradation product 5 + Sulfate | lysosome | - | Hexa or (Hexa and Hexb) | -
S6TASE26ly: N-acetylglucosamine-6-sulfatase, lysosomal | H2O + Keratan sulfate II (core 4-linked), degradation product 3 <=> H+ + Keratan sulfate II (core 4-linked), degradation product 4 + Sulfate | lysosome | - | Gns | -
NACHEX26ly: Beta-N-acetylhexosaminidase, lysosomal | 2 H2O + Keratan sulfate II (core 4-linked), degradation product 4 => 2 N-Acetyl-D-glucosamine + Keratan sulfate II (core 2-linked), degradation product 5 | lysosome | - | (Hexa and Hexb) or Hexa or Hexb | -
SIAASE3ly: Sialidase, lysosomal | H2O + Keratan sulfate II (core 2-linked) => N-Acetylneuraminate + Keratan sulfate II (core 2-linked), degradation product 1 | lysosome | - | Ctsa and Glb1 and Galns and Neu1 | -
SIAASE4ly: Sialidase, lysosomal | H2O + Keratan sulfate II (core 4-linked) => N-Acetylneuraminate + Keratan sulfate II (core 4-linked), degradation product 1 | lysosome | - | Ctsa and Glb1 and Galns and Neu1 | -

Genes: Ctsa, Glb1, Galns, Neu1, Aga, Fuca2, Fuca1, Hexb, Hexa, Naga, Gns